OR2Y1 (Homo sapiens): relations recorded in Comparative Toxicogenomics Database
Pathway Commons computed the links between genes from records about chemicals. Many just mean that two genes share a chemical or a treatment in the cited papers.

OR2Y1 is affected by CGP 52608 [PMID 28238834]; benzo[a]pyrene [PMID 27901495]; cadmium atom [PMID 24376830]; valproic acid [PMID 29154799].
OR2Y1 is in a complex with RORA.